Candidate Homo sapiens genes, from OCR of the figure and alias matching: CHRD, BAMBI, IFNG, CUL1, TGFBR1, TGFBR3, CREBBP, RHOA, INHBA, FST, PITX2, NODAL, ACVR2A, TNF, LTBP1

Caption: Yellow box–target gene of one down-regulated miRNA; Orange box–target gene of two or more down-regulated miRNA.
Paper: MicroRNA regulation in colorectal cancer tissue and serum. Lukasz Gmerek, et al. PLoS One. 2019;14(8):e0222013. PMC6716664, Fig 3
Pathway figure: MicroRNA regulation in colorectal cancer tissue and serum
